A KEGG ortholog group

Functional classification:
- KEGG Orthology (KO) > Brite Hierarchies > Protein families: metabolism > Polyketide biosynthesis proteins
- Polyketide biosynthesis proteins > Polyketide synthase (PKS) > PKS-NRPS hybrid > Bacterial type (modular) > Myxothiazol hybrid PKS-NRPS

The ortholog described above: myxothiazol biosynthesis polyketide synthase MtaF
KEGG ortholog K28577
Symbol: mtaF

Cross-references:
- COG: COG3321

References:
- Silakowski B et al. New lessons for combinatorial biosynthesis from myxobacteria. The myxothiazol biosynthetic gene cluster of Stigmatella aurantiaca DW4/3-1. J Biol Chem 274:37391-9 (1999) PMID:10601310
